Tshr (MGI:MGI:98849)
GO-CAM causal activity model. Organism: Mus musculus.

Annotated activities:
- Tshr acts causally upstream of or within adenylate cyclase-activating G protein-coupled receptor signaling pathway [direct assay: PMID 11440271]
- Tshr acts causally upstream of or within cochlea morphogenesis [mutant phenotype: PMID 10575115]
- Tshr acts causally upstream of or within positive regulation of multicellular organism growth [mutant phenotype: PMID 11530227]
- Tshr acts causally upstream of or within regulation of locomotion [mutant phenotype: PMID 11530227]
- Tshr acts causally upstream of or within inner ear receptor cell stereocilium organization [mutant phenotype: PMID 10575115]
- Tshr acts causally upstream of or within B cell differentiation (occurs in bone marrow; results in acquisition of features of B cell) [mutant phenotype: PMID 9300691]
- Tshr acts causally upstream of or within dopaminergic neuron differentiation [mutant phenotype: PMID 10575115]
- Tshr acts causally upstream of or within adult locomotory behavior [mutant phenotype: PMID 11530227]
- Tshr acts causally upstream of or within inner ear receptor cell development [mutant phenotype: PMID 10575115]
- Tshr has thyroid-stimulating hormone receptor activity [direct assay: PMID 11440271]
Other statements:
- Tshr (located in plasma membrane) [direct assay: PMID 7789342]
- Tshr (part of signaling receptor complex) [sequence orthology: PMID 23382219]